L-isoleucine biosynthesis in Staphylococcus aureus (strain JH1)

Class: Amino-acid biosynthesis

Sub-pathway: L-isoleucine from 2-oxobutanoate
Step 2 of 4: Ketol-acid reductoisomerase (NADP(+)), gene ilvC (SaurJH1_2130), UniProt A6U3E1, EC 1.1.1.86
  (2R)-2,3-dihydroxy-3-methylbutanoate + NADP(+) = (2S)-2-acetolactate + NADPH + H(+) [RHEA:22068]
  (2R,3R)-2,3-dihydroxy-3-methylpentanoate + NADP(+) = (S)-2-ethyl-2-hydroxy-3-oxobutanoate + NADPH + H(+) [RHEA:13493]
  Cofactors: Mg(2+)
  Evidence for the pathway: by sequence model
Step 3 of 4: Dihydroxy-acid dehydratase, gene ilvD (SaurJH1_2127), UniProt A6U3D8, EC 4.2.1.9
  (2R)-2,3-dihydroxy-3-methylbutanoate => 3-methyl-2-oxobutanoate + H2O [RHEA:24809]
  (2R,3R)-2,3-dihydroxy-3-methylpentanoate => (S)-3-methyl-2-oxopentanoate + H2O [RHEA:27694]
  Cofactors: [2Fe-2S] cluster, Mg(2+)
  Function: Functions in the biosynthesis of branched-chain amino acids. Catalyzes the dehydration of (2R,3R)-2,3-dihydroxy-3-methylpentanoate (2,3-dihydroxy-3-methylvalerate) into 2-oxo-3-methylpentanoate (2-oxo-3-methylvalerate) and of (2R)-2,3-dihydroxy-3-methylbutanoate (2,3-dihydroxyisovalerate) into 2-oxo-3-methylbutanoate (2-oxoisovalerate), the penultimate precursor to L-isoleucine and L-valine, respectively.
  Evidence for the pathway: by sequence model
